EJC complex (EJC complex [nucleoplasm])
Signalling relations curated in SPIKE. Organism: Homo sapiens.
Generated from Reactome EJC_complex__nucleoplasm_1

Complex with members: pre-EJC complex, Magoh-Y14 complex